PAX7: pathway-derived functional interactions
Reactome functional interaction network. Organism: Homo sapiens.

- PAX7 is acted on by [expression control] CTBP2, TCF12.